# Pantetheinase (gene VNN1, UniProt Q58CQ9, BMDBP00605)

Organism: Bos taurus
Type: enzyme
EC: 3.5.1.92
General function: Involved in pantetheine hydrolase activity
Specific function: Amidohydrolase that hydrolyzes specifically one of the carboamide linkages in D-pantetheine thus recycling pantothenic acid (vitamin B5) and releasing cysteamine.

## Associated metabolites
Cysteamine; Pantetheine